Curated chemical-gene interactions, Comparative Toxicogenomics Database
Organism: organism not stated

The compound binds to protein:
- DRD2 (PMID 2891082)

The compound results in decreased activity of protein:
- DRD2 (PMID 6367362)

Interactions in context:
- the compound binds to and results in decreased activity of DRD2 protein (PMID 10379793, 10448923, 16631214)

Compound: Sulpiride (MeSH D013469)
